atm signaling pathway
Signed pathway graph from BioCarta. Organism: Homo sapiens.
Genes (17): ABL1, ATM, ATR, ATRIP, BRCA1, CHEK1, CHEK2, GADD45A, JUN, MAPK8, MDM2, RAD51, RBBP8, RELA, RPA1, TP53, TP73

ATR/ATRIP/ATM activates or gives rise to (+) CHEK2; ABL1; CHEK1; RPA1; TP53
ATR/ATRIP/ATM promotes (+) protein ubiquitination (process)
ABL1 activates or gives rise to (+) RAD51; MAPK8; TP73
TP73 promotes (+) apoptosis (process)
MAPK8 activates or gives rise to (+) JUN
RBBP8 is released or formed from ATR/ATRIP/ATM, BRCA1/CTIP
BRCA1 is released or formed from BRCA1/CTIP
BRCA1 activates or gives rise to (+) GADD45A; RAD51
RAD51 promotes (+) DNA repair (process)
GADD45A promotes (+) DNA repair (process)
MDM2 is released or formed from ATR/ATRIP/ATM, p53/MDM2
TP53 is released or formed from CHEK1, p53/MDM2
TP53 promotes (+) apoptosis (process)
I-kappa-B-alpha/RELA/p50/ubiquitin promotes (+) protein ubiquitination (process)
NF-kappa-B suppresses (-) apoptosis (process)
NF-kappa-B/I-kappa-B-alpha promotes (+) protein ubiquitination (process)